EC 2.4.1.B74: GlcAGroAc2:mannosyltransferase (BRENDA)
Reaction: GDP-alpha-D-mannose + 1,2-di-O-C16/C18:1-(alpha-D-glucopyranosyluronic acid)-(1->3)-glycerol = GDP + 1,2-di-O-C16/C18:1-(alpha-D-mannopyranosyl)-(1->4)-(alpha-D-glucopyranosyluronic acid)-(1->3)-glycerol
Class: Transferases > Glycosyltransferases > Hexosyltransferases
Synonyms: MgtA, PimB, Rv0557

Torrelles, J.B.; DesJardin, L.E.; MacNeil, J.; Kaufman, T.M.; Kutzbach, B.; Knaup, R.; McCarthy, T.R.; Gurcha, S.S.; Besra, G.S.; Clegg, S.; Schlesinger, L.S. Inactivation of Mycobacterium tuberculosis mannosyltransferase pimB reduces the cell wall lipoarabinomannan and lipomannan content and increases the rate of bacterial-induced human macrophage cell death (2009), Glycobiology, 19, 743-755 .
Organisms: Mycobacterium tuberculosis, Mycobacterium tuberculosis ATCC 25618
Protein: pimB (P9WMZ3) [Mycobacterium tuberculosis, Mycobacterium tuberculosis ATCC 25618]
Function: physiological function disruption of the PimB gene in a virulent strain does not abolish the production of any of its cell wall mannosylated lipoglycans but results in a quantitative decrease in the lipomannan and mannose-capped lipoarabinomannan content without affecting higher order phosphatidyl-myo-inositol mannosides. Infection of human macrophages by the PimB mutant leads to an alteration in macrophage phenotype concomitant with a significant increase in the rate of macrophage death [Mycobacterium tuberculosis]
Application: medicine infection of human macrophages by a PimB gene disruption mutant leads to an alteration in macrophage phenotype concomitant with a significant increase in the rate of macrophage death [Mycobacterium tuberculosis]
Names used: PimB [Mycobacterium tuberculosis]; Rv0557 [Mycobacterium tuberculosis]

Mishra, A.K.; Batt, S.; Krumbach, K.; Eggeling, L.; Besra, G.S. Characterization of the Corynebacterium glutamicum deltapimB deltamgtA double deletion mutant and the role of Mycobacterium tuberculosis orthologues Rv2188c and Rv0557 in glycolipid biosynthesis (2009), J. Bacteriol., 191, 4465-4472 .
Organisms: Mycobacterium tuberculosis, Mycobacterium tuberculosis ATCC 25618
Protein: mgtA (P9WMY5) [Mycobacterium tuberculosis, Mycobacterium tuberculosis ATCC 25618]
Natural substrates and products: GDP-alpha-D-mannose + 1,2-di-O-C16/C18:1-(alpha-D-glucopyranosyluronic acid)-(1->3)-glycerol -> GDP + 1,2-di-O-C16/C18:1-(alpha-D-mannopyranosyl)-(1->4)-(alpha-D-glucopyranosyluronic acid)-(1->3)-glycerol [Mycobacterium tuberculosis, Mycobacterium tuberculosis ATCC 25618]
Substrates and products: enzyme catalyzes addition of a mannose residue from GDP-D-mannose to GlcAGroAc2 to generate 1,2-di-O-C16/C18:1-(alpha-D-mannopyranosyl)-1-4-(alpha-D-glucopyranosyluronic acid)-1-3-glycerol(ManGlcAGroAc2). Enzyme accepts 2-O-alpha-D-mannosyl-1-phosphatidyl-1D-myo-inositol as equally efficient substrate, reaction of EC 2.4.1.346 [Mycobacterium tuberculosis, Mycobacterium tuberculosis ATCC 25618]
Function: physiological function (characterization of a PimB MgtA double deletion mutant. Gene product of Rv2188c acts as an Ac1PIM1:mannosyltransferase PimB and the product of Rv0557 acts as a GlcAGroAc2:mannosyltransferase MgtA) [Mycobacterium tuberculosis]
Names used: MgtA [Mycobacterium tuberculosis]; Rv0557 [Mycobacterium tuberculosis]